Relations of Homo sapiens COA5 in Comparative Toxicogenomics Database, through Pathway Commons
Pathway Commons computed the links between genes from records about chemicals. Many just mean that two genes share a chemical or a treatment in the cited papers.

COA5 has its expression controlled by INS [PMID 28628672].
COA5 is affected by 3-isobutyl-1-methyl-7H-xanthine [PMID 28628672]; FR900359 [PMID 37730182]; Lactic Acid [PMID 30851411]; aflatoxin B1 [PMID 27153756]; atrazine [PMID 22378314]; bisphenol A [PMID 28628672]; cisplatin [PMID 27392435]; copper(II) sulfate [PMID 19549813]; cyclosporin A [PMID 25562108, 27989131]; dexamethasone [PMID 28628672]; dicrotophos [PMID 28302478]; indometacin [PMID 28628672]; leflunomide [PMID 28988120]; menadione [PMID 20044591]; methylisothiazolinone [PMID 31629900]; methylmercury chloride [PMID 28001369]; methylparaben [PMID 31745603]; valproic acid [PMID 29154799].